Nlrp4 mouse PMID:15590904
GO-CAM causal activity model. Organism: Mus musculus.
Gene products: Nlrp14

Activities:
1. activity of Nlrp14 [direct assay: PMID 15590904]
   happens during: ovarian follicle development [PMID 15590904]
   occurs in: ovary [PMID 15590904]; cytoplasm [PMID 15590904]

2. activity of Nlrp14 [direct assay: PMID 15590904]
   occurs in: seminiferous tubule [PMID 15590904]